The effects of the SOX4 and HOXC6 transcriptional networks on PI3K-AKT pathway activation in prostate cancer
The Sex-Determining Region Y-Box 4 and Homeobox C6 Transcriptional Networks in Prostate Cancer Progression . Carlos S. Moreno. Am J Pathol. 2010 Feb;176(2):518-527. PMC2808058, F2

Model of the effects of the SOX4 and HOXC6 transcriptional networks on PI3K-AKT pathway activation in prostate cancer. Genes up-regulated by SOX4 or HOXC6 are shown in red, and repression targets are shown in green. Yellow indicates activation.

Text mining of the figure suggests these Homo sapiens genes: SOX4, NOTCH1, DLL1, IGFBP3, EGFR, FGFRL1, IGF2R, CTNNB1, FGFR2
